Reaction: ATP + Syntide-2 <-> ADP + phosphorylated Syntide-2 (SABIO-RK)

Arabidopsis thaliana: non-specific serine/threonine protein kinase (EC 2.7.11.1), CRK1 (O80673). Source: Characterization of a calmodulin-regulated Ca2+-dependent-protein-kinase-related protein kinase, AtCRK1, from Arabidopsis (PMID 15196054).
  - Syntide-2 + ATP => phosphorylated Syntide-2 + ADP
Arabidopsis thaliana: non-specific serine/threonine protein kinase (EC 2.7.11.1), CRK1 (O80673), CML8 (O23320). Source: Characterization of a calmodulin-regulated Ca2+-dependent-protein-kinase-related protein kinase, AtCRK1, from Arabidopsis (PMID 15196054).
  - ATP + Syntide-2 => ADP + phosphorylated Syntide-2; activated by Calmodulin-8; cofactor Ca2+
Arabidopsis thaliana: non-specific serine/threonine protein kinase (EC 2.7.11.1), CRK1 (O80673), CAM4 (P0DH96). Source: Characterization of a calmodulin-regulated Ca2+-dependent-protein-kinase-related protein kinase, AtCRK1, from Arabidopsis (PMID 15196054).
  - ATP + Syntide-2 => ADP + phosphorylated Syntide-2; activated by Calmodulin-4; cofactor Ca2+
Arabidopsis thaliana: non-specific serine/threonine protein kinase (EC 2.7.11.1), CAM2 (P0DH97), CRK1 (O80673). Source: Characterization of a calmodulin-regulated Ca2+-dependent-protein-kinase-related protein kinase, AtCRK1, from Arabidopsis (PMID 15196054).
  - Syntide-2 + ATP => ADP + phosphorylated Syntide-2; activated by Calmodulin-2; cofactor Ca2+
Arabidopsis thaliana: non-specific serine/threonine protein kinase (EC 2.7.11.1), CAM7 (P59220), CRK1 (O80673). Source: Characterization of a calmodulin-regulated Ca2+-dependent-protein-kinase-related protein kinase, AtCRK1, from Arabidopsis (PMID 15196054).
  - Syntide-2 + ATP => ADP + phosphorylated Syntide-2; activated by Calmodulin-7; cofactor Ca2+